A human gene variant entry

## Variations
  mutations; OmimVar: 179410

## Networks
  IgSF CAM signaling (nt06546)

## Diseases
  Deafness, autosomal recessive (H00605)

The variant described above: RDX mutation
KEGG variant 5962v1, Homo sapiens
Type: Loss of function
Gene: RDX  radixin

## References
  Khan SY et al. Mutations of the RDX gene cause nonsyndromic hearing loss at the DFNB24 locus. Hum Mutat 28:417-23 (2007) PMID:17226784
